PVAT‐derived vasoactive molecules
The role of perivascular adipose tissue in obesity‐induced vascular dysfunction. Ning Xia, et al. Br J Pharmacol. 2017 Oct;174(20):3425-3442. PMC5610151, F1

PVAT‐derived vasoactive molecules. Methyl palmitate produced by PVAT adipocytes (AC) causes vasodilatation by opening the Kv channels on VSMC. H2S is synthesized in PVAT by CSE and induces VSMC hyperpolarization by stimulating KCNQ‐type Kv or KATP channels. Leptin induces endothelium‐dependent vasodilatation by stimulating leptin receptor (LepR), which leads to activation of eNOS via a pathway involving AMPK and Akt and to H2S production. This H2S functions as an EDHF and activates endothelial small (SKCa) and intermediate (IKCa) conductance calcium‐dependent K+ channels via autocrine mechanisms. The resulting hyperpolarization of endothelial cells can be transmitted to VSMC by electrical coupling through myoendothelial gap junction (MEGJ). Leptin also causes endothelium‐independent vasodilatation by inducing VSMC hyperpolarization through unknown mechanisms. NO and H2O2 released from PVAT can elicit vasodilatation by activating sGC leading to the synthesis of cGMP. Adiponectin released from PVAT AC can be enhanced by stimulation of β3 adrenoceptors (β3) and by the NO‐cGMP‐PKG pathway. Adiponectin exerts multiple vascular effects: it stimulates NO production from PVAT and from endothelial cells and induces VSMC hyperpolarization by activating TRPM4 channels followed by opening BKCa; Ang 1–7 produced by PVAT acts on endothelial Ang 1–7 receptor (Mas; MAS1 receptor) thereby stimulating endothelial NO production. Besides stimulating sGC activity, NO from PVAT and endothelial cells can also induce/potentiate VSMC hyperpolarization through KCa or BKCa. Partly adopted from (Beltowski, ; Weston et al., ; Withers et al., ).
